3-[(4R)-4-hydroxycyclohexa-1,5-dien-1-yl]-2-oxopropanoate isomerase
KEGG ortholog K19547
Symbol: bacB
EC: 5.3.3.19

Reactions catalysed:
- 3-[(4R)-4-Hydroxycyclohexa-1,5-dien-1-yl]-2-oxopropanoate <=> 3-[(1E,4R)-4-Hydroxycyclohex-2-en-1-ylidene]-2-oxopropanoate (R11065)

Pathways:
- Biosynthesis of various antibiotics (map00998)
- Metabolic pathways (map01100)
- Biosynthesis of secondary metabolites (map01110)

Modules:
- Bacilysin biosynthesis, prephenate => bacilysin (M00787)

Functional classification:
- Enzymes > 5. Isomerases > 5.3  Intramolecular oxidoreductases > 5.3.3  Transposing C=C bonds > 5.3.3.19  3-[(4R)-4-hydroxycyclohexa-1,5-dien-1-yl]-2-oxopropanoate isomerase

Genes in model organisms:
- Bacillus subtilis subsp. subtilis 168: bacB

References:
- Mahlstedt SA and Walsh CT. Investigation of anticapsin biosynthesis reveals a four-enzyme pathway to tetrahydrotyrosine in Bacillus subtilis. Biochemistry 49:912-23 (2010) doi:10.1021/bi9021186
- Ozcengiz G and Ogulur I. Biochemistry, genetics and regulation of bacilysin biosynthesis and its significance more than an antibiotic. N Biotechnol 32:612-9 (2015) doi:10.1016/j.nbt.2015.01.006
